Rplp0: innate immunity interactions
Curated in InnateDB. Organism: Mus musculus.

Eed physically associates with Rplp0 (physical association). coimmunoprecipitation, stem cell, embryo, PMID 24457600